# TDRD7
Organism: Homo sapiens
Identifier: Q8NHU6
Protein name: Tudor domain-containing protein 7

Regulation collected from pathway and interaction resources:
- CDK17 (Cyclin-dependent kinase 17) acts on TDRD7 [HINT, HPRD, PhosphoPoint, SPIKE; PMID 10727952, 14603251, 16713569]
- FOXP3 (Forkhead box protein P3) regulates transcription of TDRD7 [HTRIdb; PMID 20554955]
- Binding partners, no direction known: ATXN2 [HPRD, SPIKE; PMID 16713569]; CDKN2A [InnateDB, Lit-BM-17; PMID 21988832]; CDKN2A [InnateDB, Lit-BM-17; PMID 21988832]; GABPB1 [HINT, HPRD, IntAct, SPIKE; PMID 33961781, 16189514, 25416956, 16713569]; TACC1 [HPRD, Lit-BM-17, SPIKE; PMID 14603251, 17145710]

Intercellular roles and location: intracellular